Organism: Bos taurus
Type: enzyme
General function: Involved in amiloride-sensitive sodium channel activity

## Associated metabolites
Sodium

Protein: Amiloride-sensitive cation channel 1, neuronal (gene ACCN1, UniProt Q0VC38, BMDBP02296)